Compound: 7-Methyl-3-oxo-6-octenoyl-CoA
KEGG compound C16466
Also called: 7-Methyl-3-oxooct-6-enoyl-CoA

Properties
- Formula: C30H48N7O18P3S
- Exact mass: 919.1989
- Mol weight: 919.73

Reactions
- 3-Hydroxy-3-(4-methylpent-3-en-1-yl)glutaryl-CoA <=> 7-Methyl-3-oxo-6-octenoyl-CoA + Acetate (R08090, EC 4.1.3.26, 4.1.3.4)
- 7-Methyl-3-oxo-6-octenoyl-CoA + CoA <=> 5-Methylhex-4-enoyl-CoA + Acetyl-CoA (R08091, EC 2.3.1.16)

Pathways
- Pinene, camphor and geraniol degradation (map00907)
- Microbial metabolism in diverse environments (map01120)

Classification
- Lipids > FA  Fatty acyls > FA07 Fatty esters > FA0705 Fatty acyl CoAs

Cross-references
- PubChem: 47205762
- ChEBI: 52043
- LIPIDMAPS: LMFA07050276
- NIKKAJI: J2.802.632C
